TPP regulon
Shewanella woodyi ATCC 51908, RegPrecise 3

Biological process: Thiamine biosynthesis
Effector: Thiamine pyrophosphate
Regulator family: RF00059
Regulog: TPP - Shewanellaceae
Regulator type: RNA regulatory element
Size: 10 genes in 2 operons
Method: comparative genomics reconstruction; positions are relative to the first gene's start codon

Regulated operons:
Operon omp_thi-ykoF-pnuT-thiK
  Element: CCGGCGCCAAGGGGT... at -188 (score 70.5)
  omp_thi (Swoo_1886): predicted thiamin-specific outer membrane transporter, TonB-dependent
  ykoF (Swoo_1887): Thiamin/hydroxymethyl pyrimidine-binding YkoF, putative
  pnuT (Swoo_1888): Predicted thiamin transporter PnuT
  thiK (Swoo_1889): predicted thiamine kinase, aminoglycoside phosphotransferase family
Operon thiC-thiDE-thiF-thiS-thiG-thiH
  Element: TGGCATCTTGTCGGA... at -243 (score 76.3)
  thiC (Swoo_2592): Phosphomethylpyrimidine synthase
  thiDE (Swoo_2591): Phosphomethylpyrimidine kinase (EC 2.7.4.7) / Thiamin-phosphate pyrophosphorylase (EC 2.5.1.3)
  thiF (Swoo_2590): Sulfur carrier protein adenylyltransferase ThiF
  thiS (Swoo_2589): Sulfur carrier protein ThiS
  thiG (Swoo_2588): Thiazole synthase
  thiH (Swoo_2587): 2-iminoacetate synthase (EC 1.3.99.n2)
